L-glutamyl-[protein] + glycine + ATP = glycyl-L-glutamyl-[protein] + ADP + phosphate + H(+)
Rhea reaction RHEA:67180

Left side:
- L-glutamyl-[protein]: GENERIC:10208; reactive part L-glutamate residue (CHEBI:29973)
- glycine [glycine zwitterion]: CHEBI:57305; formula C2H5NO2, charge 0; SMILES [NH3+]CC(=O)[O-]
- ATP [ATP(4−)]: CHEBI:30616; formula C10H12N5O13P3, charge -4; SMILES Nc1ncnc2c1ncn2[C@@H]1O[C@H](COP(=O)([O-])OP(=O)([O-])OP(=O)([O-])[O-])[C@@H](O)[C@H]1O
Right side:
- glycyl-L-glutamyl-[protein]: GENERIC:17207; reactive part glycyl-L-glutamate residue (CHEBI:167890)
- ADP [ADP(3−)]: CHEBI:456216; formula C10H12N5O10P2, charge -3; SMILES Nc1ncnc2c1ncn2[C@@H]1O[C@H](COP(=O)([O-])OP(=O)([O-])[O-])[C@@H](O)[C@H]1O
- phosphate [hydrogenphosphate]: CHEBI:43474; formula HO4P, charge -2; SMILES O=P([O-])([O-])O
- H(+) [hydron]: CHEBI:15378; formula H, charge 1; SMILES [H+]
Reaction SMILES (left to right): *N[C@@H](CCC(=O)[O-])C(*)=O.[NH3+]CC(=O)[O-].NC1=NC=NC2=C1N=CN2[C@@H]1O[C@H](COP(=O)([O-])OP(=O)([O-])OP(=O)([O-])[O-])[C@@H](O)[C@H]1O>>*N[C@@H](CCC(=O)NCC(=O)[O-])C(*)=O.NC1=NC=NC2=C1N=CN2[C@@H]1O[C@H](COP(=O)([O-])OP(=O)([O-])[O-])[C@@H](O)[C@H]1O.O=P([O-])([O-])O.[H+]
Status: approved, chemically balanced.
Gene Ontology function: GO:0070735 protein-glycine ligase activity

Enzymes curated in Swiss-Prot (6 proteins, 4 organisms):
- Mus musculus (Mouse): Ttll3, Tubulin monoglycylase TTLL3 (A4Q9E5; physiological direction left-to-right; experimental; PMID:19524510); Ttll8, Protein monoglycylase TTLL8 (A4Q9F1; physiological direction left-to-right; experimental; PMID:19524510, PMID:28576883)
- Xenopus tropicalis (Western clawed frog) (Silurana tropicalis): ttll3, Tubulin tyrosine ligase 3 (B2GUB3; physiological direction left-to-right; experimental; PMID:28576883)
- Danio rerio (Zebrafish) (Brachydanio rerio): ttll3, Tubulin monoglycylase TTLL3 (Q1ECV4; physiological direction left-to-right; by similarity)
- Homo sapiens (Human): TTLL8, Protein monoglycylase TTLL8 (A6PVC2; physiological direction left-to-right; by similarity); TTLL3, Tubulin monoglycylase TTLL3 (Q9Y4R7; physiological direction left-to-right; by similarity)

Literature: PMID:28576883
